Organism: Homo sapiens
Source: PhosphoSitePlus regulatory sites

Modified sites with a known effect (2):
- S163 phosphorylation: EKIHKRNsVRLVIRK | domain Arrestin_N | function: activity, induced; molecular association, regulation | protein binding: CD3Z (induced) | PMID 24502978
- S412 phosphorylation: EEEDGTGsPQLNNR_ | function: activity, induced; molecular association, regulation; intracellular localization; activity, inhibited | protein binding: ADRB2 (disrupted); MEKK1 (induced) | PMID 10347142; 15456867; 19014372; 19153083

Protein: ARRB1 (arrestin beta 1)
Protein type: Adaptor/scaffold
UniProt: P49407
